himastatin biosynthetic gene cluster from Streptomyces himastatinicus ATCC 53653 (MIBiG BGC0001117)

Organism: Streptomyces himastatinicus ATCC 53653 (NCBI taxon 457427)
Biosynthetic class: NRPS, Type I
Locus: FR823394.1
Annotation: completeness unknown, quality questionable.

Compounds
himastatin: C72H104N14O20, 1484.7551 Da; SMILES [H][C@@]12NC3=CC=C(C=C3[C@]1(O)C[C@@H]1N2C(=O)[C@H](NC(=O)[C@H](CC(C)C)NC(=O)[C@H]2C[C@@H](O)CNN2C(=O)[C@@H](OC(=O)[C@H](NC1=O)C(C)C)C(C)C)[C@H](C)O)C1=CC=C2N[C@@]3([H])N4[C@@H](C[C@@]3(O)C2=C1)C(=O)N[C@H](C(C)C)C(=O)O[C@@H](C(C)C)C(=O)N1NC[C@H](O)C[C@@H]1C(=O)N[C@@H](CC(C)C)C(=O)N[C@H]([C@H](C)O)C4=O; bioactivity: antibacterial, cytotoxic; database ids npatlas:NPA016115

Genes, in cluster order
CBZ42132.1 (268 aa, + strand): hypothetical protein
CBZ42133.1 (198 aa, - strand)
CBZ42134.1 (275 aa, + strand). predicted role: biosynthetic, additional
hmtA (CBZ42135.1; 247 aa, + strand): putative MerR family transcriptional regulator
hmtB (CBZ42136.1; 327 aa, - strand): acetylglutamate kinase. predicted role: biosynthetic, additional
hmtC (CBZ42137.1; 214 aa, + strand): putative negative regulator. predicted role: biosynthetic, additional; domains KtzT
hmtD (CBZ42138.1; 227 aa, - strand): regulator. predicted role: biosynthetic; domains LmbU
hmtE (CBZ42139.1; 185 aa, - strand): hypothetical protein
hmtF (CBZ42140.1; 995 aa, - strand): non-ribosomal peptide synthetase. predicted role: biosynthetic; domain order AMP-binding - PP-binding
hmtG (CBZ42141.1; 276 aa, - strand): Acyl-Co Adehydrogenase. predicted role: biosynthetic, additional; domain order PKS_KR
hmtH (CBZ42142.1; 232 aa, - strand): putative thioesterase. predicted role: biosynthetic, additional; domain order Thioesterase
hmtI (CBZ42143.1; 2058 aa, + strand): putative non-ribosomal peptide synthetase. predicted role: biosynthetic; domain order AMP-binding - PCP - Epimerization - TIGR01720 - Condensation_DCL - PCP
hmtJ (CBZ42144.1; 259 aa, + strand): putative thioesterase. predicted role: biosynthetic, additional; domain order Thioesterase
hmtK (CBZ42145.1; 1261 aa, + strand): non-ribosomal peptide synthetase. predicted role: biosynthetic; domain order AMP-binding - PKS_KR - PCP
hmtL (CBZ42146.1; 5081 aa, + strand): putative non-ribosomal peptide synthetase. predicted role: biosynthetic; domain order Condensation_LCL - AMP-binding - PCP - Epimerization - TIGR01720 - Cglyc - AMP-binding - PCP - Condensation_LCL - PCP - Epimerization - TIGR01720 - Condensation_DCL - AMP-binding - PCP - Thioesterase
hmtM (CBZ42147.1; 432 aa, + strand): peptide monooxygenase. predicted role: biosynthetic; domains Orn_monoox, Pyr_redox_2
hmtN (CBZ42148.1; 399 aa, + strand): P450-like enzyme. predicted role: biosynthetic, additional; domains p450
hmtO (CBZ42149.1; 173 aa, + strand): hypothetical protein
hmtP (CBZ42150.1; 283 aa, + strand): hypothetical protein
hmtQ (CBZ42151.1; 317 aa, + strand): putative ABC-2 transporter. predicted role: transport
hmtR (CBZ42152.1; 280 aa, + strand): putative ABC-2 type transporter. predicted role: transport
hmtS (CBZ42153.1; 397 aa, + strand): putative P450-like enzyme. predicted role: biosynthetic, additional; domains p450
hmtT (CBZ42154.1; 397 aa, + strand): putative P450-like enzyme. predicted role: biosynthetic, additional; domains p450
CBZ42155.1 (336 aa, + strand). predicted role: biosynthetic, additional
CBZ42156.1 (1048 aa, - strand). predicted role: regulatory

Assembly line
Modules named Unk have no recorded position, so they may be out of order or listed twice.
Module Unk01 on hmtF (NRPS type1): adenylation selecting piperazic acid [Structure-based inference; Sequence-based prediction]
Module Unk02 on hmtI (NRPS type1): adenylation selecting valine [Structure-based inference; Sequence-based prediction]
Module Unk03 on hmtK (NRPS type1): adenylation selecting 2-ketoisovaleric acid [Structure-based inference; Sequence-based prediction]
Module Unk04 on hmtL (NRPS type1): adenylation selecting leucine [Structure-based inference; Sequence-based prediction]
Module Unk05 on hmtL (NRPS type1): adenylation selecting threonine [Structure-based inference; Sequence-based prediction]
Module Unk06 on hmtL (NRPS type1): adenylation selecting tryptophan [Structure-based inference; Sequence-based prediction]

References: PMID 21726028